# C1y-C5x:N1a+*-*+O5x:C1y+C5x-C1y+C5x
KEGG reaction class RC03403 (atom-type changes at the reaction centre, the different atoms and the matched atoms)

Substrate-product pairs
- 2-Keto-5-epi-valiolone / 2-Amino-5-epi-valiolone

Reactions
- 2-Keto-5-epi-valiolone <=> 2-Amino-5-epi-valiolone (R11254)
